Pathway figure: Statistically differentially expressed genes
Paper: Radiation-induced changes in the glycome of endothelial cells with functional consequences. Cyprien Jaillet, et al. Sci Rep. 2017;7:5290. PMC5509684, F7
Possible Homo sapiens genes, matched automatically to the figure's text: REL, RELA, IFNG, ANIC, GCNT3, FUCA1, GALNT2, MGAT4A, GCNT1, OGT, GALNT3, MGAT3

Caption: Pathway analysis of statistically differentially expressed genes. (A,B) Relationships of the 24 selected HUVEC genes and the 25 selected mouse genes to “Radiation” and common genes/proteins (highlighted in blue) involved in the response to ionizing radiation: CXCL8 (MIP-1 in mouse), CXCL12, IFNγ, IL-1α, IL-1β, IL-6, IL-10, NF-κB1, PTGS2, REL, RELA, RELB, TNFα and TP53. (C,D) Networks of statistically differentially expressed genes linked by the regulating cell process “Cell adhesion”. Genes in blue and red ovals are respectively under- and over-expressed at the indicated days post-irradiation. Relationship details are given in Supplementary Table .
